A tailoring enzyme of natural product biosynthesis.

Cofactors: NAD, NADP
Reductive cyclization of five- (ikarugamycin) and six-membered (alteramide) rings in polycyclic tetramate macrolactams.

Reaction 1: cyclization, reduction. Reductive cyclization to form a 6-membered ring.
  CCC1C(C)CC2C1CC1C=CC=CC(=O)NCCCC3NC(=O)C(=C(O)C=CC=CC(O)C12)C3=O => CCC1C(C)CC2C1CC1C3CC=CC(=O)NCCCC4NC(=O)C(=C(O)C=CC3CC(O)C12)C4=O (Reductive cyclization of 3-deOH alteramide C, leading to 3-deOH HSAF (Heat Stable Antifungal factor).)
  reaction SMARTS: [#6:1]-[#6:2]-[#6:3]1-[#6:7]2-[#6:31]-[#6:8]3-[#6:11]=[#6:12]-[#6:13]=[#6:14]-[#6:15](-[#7:17]-[#6:18]-[#6:19]-[#6:20]-[#6:21]4-[#7:29]-[#6:27](=[#8:28])-[#6:24](=[#6:25](-[#6:35]=[#6:36]-[#6:34]=[#6:33]-[#6:10](-[#8:32])-[#6:9]-3-[#6:6]-2-[#6:5]-[#6:4]-1-[#6:30])-[#8:26])-[#6:22]-4=[#8:23])=[#8:16]>>[#6:1]-[#6:2]-[#6:3]1-[#6:7]2-[#6:31]-[#6:8]3-[#6:11]4-[#6:12]-[#6:13]=[#6:14]-[#6:15](-[#7:17]-[#6:18]-[#6:19]-[#6:20]-[#6:21]5-[#7:29]-[#6:27](=[#8:28])-[#6:24](=[#6:25](-[#6:35]=[#6:36]-[#6:34]-4-[#6:33]-[#6:10](-[#8:32])-[#6:9]-3-[#6:6]-2-[#6:5]-[#6:4]-1-[#6:30])-[#8:26])-[#6:22]-5=[#8:23])=[#8:16]
  evidence: Inference from genomic data and chemical structure, In vitro assay; doi:10.1021/jacs.5c04971
Reaction 2: cyclization, reduction. Reductive cyclization to form a 5-membered ring.
  CCC1C(C)CC2C3C=CC=CC(=O)C4=C(O)C(CCCNC(=O)C=CC=CC3C=CC12)NC4=O => CCC1C(C)CC2C1C=CC1C3CC=CC(=O)NCCCC4NC(=O)C(=C4O)C(=O)C=CC3CC12 (Reductive cyclization of preikarugamycin intermediate, leading to ikarugamycin.)
  reaction SMARTS: [#6:1]1(-[#6:11]-[#6:35])-[#6:5]2-[#6:6]=[#6:9]-[#6:8]3-[#6:13]=[#6:14]-[#6:15]=[#6:16]-[#6:17](=[#8:19])-[#7:18]-[#6:20]-[#6:21]-[#6:22]-[#6:23]4-[#6:25](=[#6:27](-[#6:30](=[#8:32])-[#6:31]=[#6:33]-[#6:34]=[#6:12]-[#6:7]-3-[#6:4]-2-[#6:3]-[#6:2]-1-[#6:10])-[#6:28](=[#8:29])-[#7:24]-4)-[#8:26]>>[#6:1]1(-[#6:11]-[#6:35])-[#6:5]2-[#6:6]=[#6:9]-[#6:8]3-[#6:13]4-[#6:34](-[#6:12]-[#6:7]-3-[#6:4]-2-[#6:3]-[#6:2]-1-[#6:10])-[#6:33]=[#6:31]-[#6:30](=[#8:32])-[#6:27]1-[#6:28](=[#8:29])-[#7:24]-[#6:23](-[#6:25]=1-[#8:26])-[#6:22]-[#6:21]-[#6:20]-[#7:18]-[#6:17](=[#8:19])-[#6:16]=[#6:15]-[#6:14]-4
  evidence: In vitro assay; doi:10.1021/jacs.5c04971
Reaction 3: cyclization, reduction. Reductive cyclization to form a 5-membered ring.
  CCC1C(C)CC2C3C=CC=CC(=O)C4=C(O)C(CCCNC(=O)C=CC=CC3C=CC12)NC4=O => CCC1C(C)CC2C1C=CC1C3C=CCC(=O)NCCCC4NC(=O)C(=C4O)C(=O)C=CC3CC12 (Reductive cyclization of preikarugamycin intermediate, leading to isoikarugamycin.)
  reaction SMARTS: [#6:1]1(-[#6:11]-[#6:35])-[#6:5]2-[#6:6]=[#6:9]-[#6:8]3-[#6:13]=[#6:14]-[#6:15]=[#6:16]-[#6:17](=[#8:19])-[#7:18]-[#6:20]-[#6:21]-[#6:22]-[#6:23]4-[#6:25](=[#6:27](-[#6:30](=[#8:32])-[#6:31]=[#6:33]-[#6:34]=[#6:12]-[#6:7]-3-[#6:4]-2-[#6:3]-[#6:2]-1-[#6:10])-[#6:28](=[#8:29])-[#7:24]-4)-[#8:26]>>[#6:1]1(-[#6:11]-[#6:35])-[#6:5]2-[#6:6]=[#6:9]-[#6:8]3-[#6:13]4-[#6:34](-[#6:12]-[#6:7]-3-[#6:4]-2-[#6:3]-[#6:2]-1-[#6:10])-[#6:33]=[#6:31]-[#6:30](=[#8:32])-[#6:27]1-[#6:28](=[#8:29])-[#7:24]-[#6:23](-[#6:25]=1-[#8:26])-[#6:22]-[#6:21]-[#6:20]-[#7:18]-[#6:17](=[#8:19])-[#6:16]-[#6:15]=[#6:14]-4
  evidence: In vitro assay; doi:10.1021/jacs.5c04971

References: doi:10.1021/jacs.5c04971

The enzyme is OX4, Alcohol dehydrogenase/reductase (MITE MITE0000240; uniprot UPI00019B291A, genpept ACP19697.1).